SLC7A11
Type: protein
Organism: Homo sapiens
Identifier: Q9UPY5
Protein name: Cystine/glutamate transporter

Curated causal relations that act on it:
1. NFE2L2 (Nuclear factor erythroid 2-related factor 2) increases the expression of SLC7A11 by transcriptional regulation.
  Evidence (PMID 39534872; Homo sapiens): NFE2L2 is stabilized and translocates to the nucleus, where it dimerizes with sMAF proteins. This complex binds to AREs to mediate the transcription of genes involved in iron metabolism, GSH metabolism, and ROS detoxification. NFE2L2 directly binds to the promoter region of SLC7A11, leading to increased expression of this transporter, which in turn contributes to the resistance to ferroptosis and to radiotherapy
2. mTORC2 (complex: MTOR, EEF1A1, PRR5, RICTOR, DEPTOR, MLST8) down-regulates the activity of SLC7A11 by phosphorylation at Ser26 (NVNGRLPsLGNKEPP).
  Evidence (PMID 28648777; Homo sapiens, U-87MG cell): MTORC2 phosphorylates serine 26 at the cytosolic N terminus of xCT, inhibiting its activity.
3. hsa-miR-26a-5p (microRNA) destabilizes SLC7A11 by post transcriptional regulation.
  Evidence (PMID 37776596; Homo sapiens, HEK-293T cell): Hsa-miR-26a-5p improves OSCC sensitivity to ferroptosis by inhibiting SLC7A11